PCYT2 (Homo sapiens): relations recorded in PathBank
Pathway Commons derived these pairs by rule from the database's reactions. Any PMIDs belong to those reactions, and may not test the pair.

PCYT2 catalyses a step that follows the step catalysed by SGPL1 [PMID 9083101, 11018465, 18558101, 18583706, 30090628, 30635364].